tremortin
Rattus norvegicus, Comparative Toxicogenomics Database, MeSH C003626

Effects on cell and tissue processes:
- 1,2-bis(2-aminophenoxy)ethane N,N,N',N'-tetraacetic acid acetoxymethyl ester inhibits the reaction [tremortin results in increased cell death], in Cerebellum, Neurons, Cells, Cultured (PMID 23313729)
- Cyclosporine inhibits the reaction [tremortin results in increased cell death], in Cerebellum, Neurons, Cells, Cultured (PMID 23313729)
- Diazepam inhibits the reaction [tremortin results in increased cell death], in Cerebellum, Neurons, Cells, Cultured (PMID 23313729)
- gamma-Aminobutyric Acid inhibits the reaction [tremortin results in increased cell death], in Cerebellum, Neurons, Cells, Cultured (PMID 23313729)
- pyrazolanthrone inhibits the reaction [tremortin results in increased cell death], in Cerebellum, Neurons, Cells, Cultured (PMID 23313729)
- tremortin results in increased cell death, in Cerebellum, Neurons, Cells, Cultured (PMID 23313729)
- Vitamin E inhibits the reaction [tremortin results in increased cell death], in Cerebellum, Neurons, Cells, Cultured (PMID 23313729)
- tremortin results in increased reactive oxygen species biosynthetic process, in Cerebellum, Neurons (PMID 29037868)
- tremortin results in increased reactive oxygen species metabolic process, in Cerebellum, Neurons, Cells, Cultured (PMID 23313729)
- Vitamin E inhibits the reaction [tremortin results in increased reactive oxygen species metabolic process], in Cerebellum, Neurons, Cells, Cultured (PMID 23313729)
